Curated chemical-gene interactions, Comparative Toxicogenomics Database
Organism: Mus musculus

The compound results in increased expression of mRNA:
- Cyp1a1 (PMID 9168900)

Interactions in context:
- the compound results in increased expression of and results in increased activity of CYP1A1 protein (PMID 9168900)

Compound: myristicin (MeSH C005246)
